cuticular wax biosynthesis (MetaCyc pathway; reactions matched in BKMS-react)

- no enzyme assigned: Alkane <=> Secondary alcohol
   note: natural substrates, generic
   ids: MetaCyc RXN-1022
-  (EC 1.2.1): very-long-chain fatty aldehyde + coenzyme A + NADP+ = very-long-chain fatty acyl-CoA + NADPH + H+
   note: natural substrates, generic
   ids: MetaCyc RXN-1021
- aldehyde oxygenase (deformylating) (EC 4.1.99.5) [Arabidopsis thaliana CER1, CER3]: very-long-chain fatty aldehyde = very long-chain alkane + carbon monoxide
   note: natural substrates, generic
   ids: MetaCyc RXN-1025
-  (EC 1.1.99): secondary alcohol + oxidized electron carrier = ketone + reduced two electron carrier
   note: natural substrates, generic
   ids: MetaCyc RXN-1023
-  (EC 1.2.1): very-long-chain fatty alcohol + NADP+ + coenzyme A = very-long-chain fatty acyl-CoA + NADPH + H+
   note: natural substrates, generic
   ids: MetaCyc RXNQT-4192
- long-chain-alcohol O-fatty-acyltransferase (EC 2.3.1.75) [Homo sapiens AWAT1, AWAT2; Mus musculus Awat1, Awat2; Arabidopsis thaliana AT1, AT2, AT3, AT4, AT5, AT6, AT7, At1g34520, At1g34500, At1g34490, At5g51420, WSD10]: very-long-chain fatty alcohol + long-chain fatty acyl-CoA = very-long-chain alcohol--long-chain acyl wax ester + coenzyme A
   note: natural substrates, generic
   ids: MetaCyc RXNQT-4193
Gene names in square brackets are Swiss-Prot proteins with that EC number.